Receptor: Kctd8
Organism: Mus musculus
Protein name: BTB/POZ domain-containing protein KCTD8

Ligands in cell-cell communication lists:
- gamma-Aminobutyric acid: listed by MEBOCOST; metabolite channel